Relations of Homo sapiens LINC02413 in Comparative Toxicogenomics Database, through Pathway Commons

LINC02413 is affected by S-(1,2-dichlorovinyl)-L-cysteine [PMID 35811015]; birabresib [PMID 35486664]; lipopolysaccharide [PMID 35811015].